Reaction: omega-hydroxy-15-methyl-hexadecanoate (MNXM147245) + 2 an oxidized ferredoxin [iron-sulfur] cluster (MNXM178) + H2O (WATER) = 2 a reduced ferredoxin [iron-sulfur] cluster (MNXM169) + 2 H(+) (MNXM1) + 15-methylhexadecanoate (MNXM33453) + O2 (MNXM735438)
Mass and charge balanced.
Compounds:
- omega-hydroxy-15-methyl-hexadecanoate (MNXM147245; chebi:83914), C17H33O3, charge -1, SMILES CC(CO)CCCCCCCCCCCCCC(=O)[O-]
- an oxidized ferredoxin [iron-sulfur] cluster (MNXM178; metacycM:Oxidized-ferredoxins), Fe2S2*8, charge 2, SMILES [*][*][Fe+3]1([*][*])[S-2][Fe+3]([*][*])([*][*])[S-2]1
- H2O (WATER; mnx:WATER), H2O, charge 0, SMILES [H]O[H]
- a reduced ferredoxin [iron-sulfur] cluster (MNXM169; metacycM:Reduced-ferredoxins), Fe2S2*8, charge 1, SMILES [*][*][Fe+2]1([*][*])[S-2][Fe+3]([*][*])([*][*])[S-2]1
- H(+) (MNXM1; mnx:PROTON), H, charge 1, SMILES [H+]
- 15-methylhexadecanoate (MNXM33453; chebi:70838), C17H33O2, charge -1, SMILES CC(C)CCCCCCCCCCCCCC(=O)[O-]
- O2 (MNXM735438; chebi:15379), O2, charge 0, SMILES O=O

The same reaction in each source database:
- MetaCyc: 15-methylhexadecanoate + 2 a reduced ferredoxin [iron-sulfur] cluster + dioxygen + 2 H+ => 16-hydroxy-15-methyl-palmitate + H2O + 2 an oxidized ferredoxin [iron-sulfur] cluster

Names: methyl-branched lipid omega-hydroxylase
EC numbers: 1.14.15.14 (methyl-branched lipid omega-hydroxylase)
Source identifiers: MetaCyc RXN-16848
MetaNetX MNXR120434
